The Merozoite Surface Protein (MSP) Family (TC 9.B.399)

Transporter Classification Database family. Class 9: Incompletely Characterized Transport Systems; subclass 9.B: Putative transport proteins. 5 transport systems.

9.B.399.1.1  MSP4 of 272 aas and 2 TMSs, N- and C-terminal (Marshall et al. 1998). The gene encoding MSP5 is of the same structure and length as MSP4, and the two genes are adjacent to each other.
  Example: MSP4 of Plasmodium falciparum
  Protein: AAC32785.1 - merozoite surface protein 4 - Plasmodium falciparum - 2 TMS

9.B.399.1.2  MSP5 of 272 aas and 2 TMSs, N- and C-terminal.
  Example: MSP5 of Plasmodium falciparum
  Protein: AAF12730.1 - merozoite surface protein 5 - Plasmodium falciparum - 1 TMS

9.B.399.1.3  Merozoite surface protein 4/5, MSP4/5, of 210 aas and 2 TMSs, N- and C-terminal.
  Example: MSP4/5 of Plasmodium chabaudi chabaudi
  Protein: AAL61862.1 - merozoite surface protein 4/5 - Plasmodium chabaudi chabaudi - 2 TMS

9.B.399.2.1  Merozoite surface protein 2, MSP2, of 287 aas and 2 TMSs, N- and C-terminal.
  Example: MSP2 of Plasmodium falciparum
  Protein: AAC32787.1 - merozoite surface protein 2 - Plasmodium falciparum - 2 TMS

9.B.399.2.2  Merozoite surface protein 2 of 276 aas and 2 TMSs, N- and C-terminal.
  Example: MSP2 of Plasmodium sp. DRC-Itaito
  Protein: SOV20629 - SOV20629.1 merozoite surface protein 2 - Plasmodium sp. DRC-Itaito - 1 TMS